Candidate Homo sapiens genes, from OCR of the figure and alias matching: LTA, TLR2, IL16

Caption: Immune responses induced by lactic acid bacteria. Lactic acid bacteria (LAB) can provoke immune responses via two main pathways: inflammation and anticancer immune response. The inflammation pathways involve lipoteichoic acid (LTA) which can stimulate T cells to release interleukin (IL)-10, IL-12 and increase effectors Foxp3+RORγt- Tregs. In the anticancer immune response pathway, LAB stimulate the immune cells, such as T cells, dendritic cell (DC), natural killer (NK) and MHC class II cells to induce IL-10, tumor necrosis factor (TNF)-α, interferon (IFN)-γ and IL-1β to inhibit tumor growth.
Paper: Emerging roles of lactic acid bacteria in protection against colorectal cancer. Li Zhong, et al. World J Gastroenterol. 2014 Jun 28;20(24):7878-7886. PMC4069315, F2
Pathway figure: Immune responses induced by lactic acid bacteria
